Compound: Pheophorbide a
KEGG compound C18021

Properties
- Formula: C35H36N4O5
- Exact mass: 592.2686
- Mol weight: 592.68

Reactions
- Pheophorbide a + 2 Reduced ferredoxin + 2 H+ + Oxygen <=> Red chlorophyll catabolite + 2 Oxidized ferredoxin (R08921, EC 1.14.15.17)
- Pheophorbide a + H2O <=> Pyropheophorbide a + Methanol + CO2 (R08974, EC 3.1.1.82)
- Pheophorbide a + H2O <=> C-13(2)-Carboxypyropheophorbide a + Methanol (R08975, EC 3.1.1.82)
- Chlorophyllide + 2 H+ <=> Pheophorbide a + Magnesium cation (R09033, EC 4.99.1.10)
- Pheophorbide a + 2 Reduced ferredoxin + 2 H+ + Oxygen <=> Epoxypheophorbide a + 2 Oxidized ferredoxin + H2O (R11227, EC 1.14.15.17)

Pathways
- Porphyrin metabolism (map00860)
- Biosynthesis of secondary metabolites (map01110)

Cross-references
- CAS: 15664-29-6
- PubChem: 96024241
- ChEBI: 38257
- KNApSAcK: C00048505
- J-GLOBAL: J37.194G J431.514F
